Ethylbenzene degradation in Zea mays
Subsystem of Published model iRS1563, a genome-scale metabolic model of Zea mays. It holds 3 reactions and 2 genes.
The model file names no subsystems; reactions are grouped by the subsystem or pathway that their identifiers have in BiGG, VMH, KEGG or MetaCyc, so a group may be only a fragment of its pathway.

1. rxn11652 (R05352_c)
   (S)-1-Phenethyl alcohol -> 2 H+ + electron + Acetophenone  (cytoplasm)

2. Benzoyl acetate: CoA ligase (R05452_c)
   ATP + CoA + Benzoyl acetate <-> Diphosphate + AMP + H+ + Benzoyl acetyl-CoA  (cytoplasm)
   Genes: LOC100274015

3. rxn03796 (R05506_c)
   CoA + Benzoyl acetyl-CoA -> Acetyl-CoA + S-Benzoate coenzyme A  (cytoplasm)
   Genes: LOC100283064

Genes: LOC100274015, LOC100283064